RHEA:85959: a fatty alcohol + a fatty acyl-CoA = a wax ester + CoA

Left side:
- a fatty alcohol [fatty alcohol]: CHEBI:24026; formula HOR, charge 0; SMILES *O
- a fatty acyl-CoA [fatty acyl-CoA(4−)]: CHEBI:77636; formula C22H31N7O17P3SR, charge -4; SMILES *C(=O)SCCNC(=O)CCNC(=O)[C@H](O)C(C)(C)COP(=O)([O-])OP(=O)([O-])OC[C@H]1O[C@@H](n2cnc3c(N)ncnc32)[C@H](O)[C@@H]1OP(=O)([O-])[O-]
Right side:
- a wax ester [wax ester]: CHEBI:10036; formula CO2R2, charge 0; SMILES *OC(*)=O
- CoA [coenzyme A(4−)]: CHEBI:57287; formula C21H32N7O16P3S, charge -4; SMILES CC(C)(COP(=O)([O-])OP(=O)([O-])OC[C@H]1O[C@@H](n2cnc3c(N)ncnc32)[C@H](O)[C@@H]1OP(=O)([O-])[O-])[C@@H](O)C(=O)NCCC(=O)NCCS
Reaction SMILES (left to right): *O.*C(=O)SCCNC(=O)CCNC(=O)[C@H](O)C(C)(C)COP(=O)([O-])OP(=O)([O-])OC[C@H]1O[C@@H](N2C=NC3=C2N=CN=C3N)[C@H](O)[C@@H]1OP(=O)([O-])[O-]>>*OC(*)=O.CC(C)(COP(=O)([O-])OP(=O)([O-])OC[C@H]1O[C@@H](N2C=NC3=C2N=CN=C3N)[C@H](O)[C@@H]1OP(=O)([O-])[O-])[C@@H](O)C(=O)NCCC(=O)NCCS
Status: approved, chemically balanced.
General form of 3 reaction(s):
- a long chain fatty alcohol + a fatty acyl-CoA = a long-chain alcohol wax ester + CoA (RHEA:38443)
- a very long-chain fatty alcohol + a fatty acyl-CoA = a very-long-chain alcohol wax ester + CoA (RHEA:81823)
- a medium-chain primary fatty alcohol + a fatty acyl-CoA = a medium-chain alcohol wax ester + CoA (RHEA:85935)
